Reaction: 11-cis-Dehydroretinal <=> Porphyropsin
KEGG reaction R05045

[Equation]
11-cis-Dehydroretinal <=> Porphyropsin

[Compounds]
  11-cis-Dehydroretinal (C05919, C20H26O)
  Porphyropsin (C05920, C20H26R)

[Comment]
  incomplete reaction
